EC 4.6.1.2: guanylate cyclase (BRENDA) (part 16 of 20)
Reaction: GTP = 3',5'-cyclic GMP + diphosphate

Subunits (continued):
- heterodimer (1 * 78600 + 1 * 70400, calculated from amino acid sequence); Rattus norvegicus [Haase 2010]
- heterodimer (1 * 80000 + 1 * 72000, SDS-PAGE); Rattus norvegicus [Haase 2010]
- heterodimer (alphabeta heterodimer, the sGCalpha1 subunit harbors an essential part of the catalytic domain); Mus musculus [Dhaese 2008b]
- heterodimer (deletion mutants, bimolecular fluorescence complementation); Rattus norvegicus [Rothkegel 2007]
- heterodimer (enzyme sGC maturation involves posttranslational heme insertion into the apo-sGCbeta subunit, followed by binding of sGCbeta to sGCalpha to form the sGC heterodimer. The heterodimer interface primarily consists of surface contacts formed between the respective Per-Arnt-Sim (PAS) domains, the coiled-coil (CC) domains, and catalytic domains of the respective subunits. In addition, cross-subunit interactions between different domains can form that likely further stabilize and modify the heterodimer structure. Only the ferrous heme-containing sGCalphabeta heterodimer can respond to NO to catalyze cGMP formation. GAPDH delivers heme, which is inserted into the aposGCbeta1 in an ATP-driven, Hsp90-dependent process. Heme insertion triggers Hsp90 dissociation from sGCbeta1, and this allows it to bind an sGCalpha1 subunit to form the mature sGC heterodimer. Maturation process of the sGC heterodimer, detailed overview. Apo-sGCbeta interacts with Hsp90 and sGCalpha on a mutually exclusive basis. This allows cells to maximize formation of heme-containing functional sGC heterodimers while minimizing formation of heme-free nonfunctional sGC heterodimers); Mammalia [Stuehr 2021]
- heterodimer (the enzyme is a heterodimer composed of alpha1 and beta1 subunits); Rattus norvegicus [Fernandes 2008]
- homodimer; Rattus norvegicus, Mus musculus [Poulos 2006, Hartmann 2008]
- homodimer (2 x 68000, SDS-PAGE); Drosophila melanogaster [Huang 2007]
- homodimer (functional enzyme form of atrial natriuretic factor receptor guanylate cyclases); Mus musculus [Duda 2009]
- monomer; Escherichia coli, Bos taurus [Macchia 1975, Horio 1991]

Molecular weight:
- 106000 Da (sequence analysis); Leishmania donovani [Karmakar 2006]
- 109000 Da (x * 109000, isozyme RetGC2, SDS-PAGE); Mus musculus [Peshenko 2011]
- 110000 Da (1 * 110000, SDS-PAGE); Bos taurus, Lithobates catesbeianus, Rhinella marina [Hayashi 1991]
- 111000 Da (calculated from amino acid sequence); Lymnaea stagnalis [Ribeiro 2010]
- 112000 Da (1 * 112000, SDS-PAGE); Bos taurus [Koch 1991]
- 112000 Da (x * 112000, isozyme RetGC1, SDS-PAGE); Mus musculus [Peshenko 2011]
- 115000 Da (1 * 115000, SDS-PAGE); Lithobates catesbeianus, Rhinella marina [Hayashi 1991]
- 115000 Da (x * 115000, SDS-PAGE); Bos taurus [Rosenzweig 2009]
- 120000 Da (Western blot analysis, size of the deglycosylated core protein); Mus musculus [Huang 2006]
- 120000 Da (x * 120000, SDS-PAGE); Homo sapiens [Arshad 2013]
- 124000 Da (2 * 130000, SDS-PAGE, 2 * 124000, about, sequence calculation); Asterias amurensis [Nakachi 2008]
- 130000 Da (2 * 130000, SDS-PAGE, 2 * 124000, about, sequence calculation); Asterias amurensis [Nakachi 2008]
- 130000 Da (x * 130000, SDS-PAGE, x * 50000, recombinant isolated extracellular domain, SDS-PAGE, x * 51300, about, extracellular domain, sequence calculation); Callinectes sapidus [Zheng 2008]
- 135000-160000 Da; Rattus norvegicus [Waldman 1991]
- 135000-160000 Da (gel filtration); Rattus norvegicus, Caulobacter vibrioides [Garbers 1979, Neer 1975, Sun 1974]
- 135000-160000 Da (gel filtration, non denaturing PAGE); Bos taurus [Gerzer 1981]
- 135000-160000 Da (gel filtration, sucrose density gradient centrifugation); Arbacia punctulata [Radany 1983]
- 135000-160000 Da (non-denaturing PAGE); Rattus norvegicus [Braughler 1979]
- 135000-160000 Da (soluble form, HPLC); Homo sapiens [Chhajlani 1989]
- 135000-160000 Da (soluble form, sucrose density gradient centrifugation); Rattus norvegicus [Neer 1975]
- 143000 Da (gel filtration); Drosophila melanogaster [Huang 2007]
- 150000 Da; Manduca sexta [Purohit 2013]
- 150000 Da (gel filtration); Rattus norvegicus [Haase 2010]
- 155000 Da (gel filtration, recombinant His-tagged sGC); Homo sapiens [Lee 2000]
- 160000 Da (gel filtration); Homo sapiens [Koglin 2004]
- 180000 Da (Western blot analysis); Mus musculus [Huang 2006]
- 180000 Da (gel filtration); Homo sapiens [Asano 1977]
- 19500 Da (1 * 38500 + 1 * 19500, gel filtration, homodimers of sGC have also been observed but are not functionally active); Rattus norvegicus [Ma 2010]
- 200000 Da (gel filtatrion); Rattus norvegicus [Braughler 1979]
- 21500 Da (SDS-PAGE); Blastocladiella emersonii, Catenaria anguillulae [Scheib 2018]
- 250000 Da (native PAGE in presence of beta-mercaptoethanol); Asterias amurensis [Nakachi 2008]
- 30000 Da (gel filtration, SDS-PAGE + dithiothreitol); Escherichia coli [Macchia 1975]
- 300000 Da (gel filtration); Bos taurus [White 1974]
- 300000 Da (particulate form, sucrose density gradient centrifugation); Rattus norvegicus [Neer 1975]
- 38500 Da (1 * 38500 + 1 * 19500, gel filtration, homodimers of sGC have also been observed but are not functionally active); Rattus norvegicus [Ma 2010]
- 40000 Da (x * 40000, SDS-PAGE); Ipomoea nil [Szmidt-Jaworska 2008]
- 450000 Da (soluble form, gel filtration); Rattus norvegicus [Chrisman 1975]
- 50000 Da (x * 130000, SDS-PAGE, x * 50000, recombinant isolated extracellular domain, SDS-PAGE, x * 51300, about, extracellular domain, sequence calculation); Callinectes sapidus [Zheng 2008]
- 500000 Da (native PAGE); Asterias amurensis [Nakachi 2008]
- 50300 Da (x * 50300, His-tagged SUMO fusion protein, calculated from amino acid sequence); Arabidopsis thaliana [Kwezi 2011]
- 51300 Da (x * 130000, SDS-PAGE, x * 50000, recombinant isolated extracellular domain, SDS-PAGE, x * 51300, about, extracellular domain, sequence calculation); Callinectes sapidus [Zheng 2008]
- 60000 Da (1 * 60000, SDS-PAGE); Bos taurus [Horio 1991]
- 69000 Da (alpha,beta 1 * 74000 + 1 * 69000, SDS-PAGE); Bos taurus [Tomita 1997]
- 70000 Da (1 * 77000, alpha-subunit, + 1 * 70000, beta-subunit, SDS-PAGE); Homo sapiens [Emmons 2009]
- 70000 Da (1 * 82000 + 1 * 70000, SDS-PAGE); Rattus norvegicus [Waldman 1991]
- 70000 Da (alpha,beta 1 * 73000 + 1 * 70000, SDS-PAGE, soluble form); Homo sapiens [Russwurm 1998]
- 70000 Da (immunostaining); Rattus norvegicus [Ding 2007]
- 70000 Da (x * 70000 + x * 74000, SDS-PAGE); Bos taurus [Russwurm 2005]
- 700000-900000 Da (particulate form, gel filtration); Rattus norvegicus [Chrisman 1975]
- 70400 Da (1 * 78600 + 1 * 70400, calculated from amino acid sequence); Rattus norvegicus [Haase 2010]
- 70500 Da (1 * 77532, alpha subunit, + 1 * 70500, beta subunit, SDS-PAGE); Bos taurus [Mathis 2008]
- 71000 Da (1 * 83000 + 1 * 71000, SDS-PAGE); Homo sapiens [Chhajlani 1989]
- 72000 Da (1 * 72000 + 1 * 80000, SDS-PAGE); Homo sapiens [Koglin 2004]
- 72000 Da (1 * 72000, SDS-PAGE after removal of carbohydrate residues); Arbacia punctulata [Radany 1983]
- 72000 Da (1 * 80000 + 1 * 72000, SDS-PAGE); Rattus norvegicus [Haase 2010]
- 72000 Da (2 * 72000, SDS-PAGE); Bos taurus [Gerzer 1981]
- 73000 Da (alpha,beta 1 * 73000 + 1 * 70000, SDS-PAGE, soluble form); Homo sapiens [Russwurm 1998]
- 74000 Da (1 * 79400 + 1 * 74000); Rattus norvegicus [Garbers 1979]
- 74000 Da (alpha,beta 1 * 74000 + 1 * 69000, SDS-PAGE); Bos taurus [Tomita 1997]
- 74000 Da (x * 70000 + x * 74000, SDS-PAGE); Bos taurus [Russwurm 2005]
- 77000 Da (1 * 77000, alpha-subunit, + 1 * 70000, beta-subunit, SDS-PAGE); Homo sapiens [Emmons 2009]
- 77000 Da (beta1 subunit of sGC, Western blot analysis); Rattus norvegicus [Ro 2007]
- 77532 Da (1 * 77532, alpha subunit, + 1 * 70500, beta subunit, SDS-PAGE); Bos taurus [Mathis 2008]
- 78600 Da (1 * 78600 + 1 * 70400, calculated from amino acid sequence); Rattus norvegicus [Haase 2010]
- 79400 Da (1 * 79400 + 1 * 74000); Rattus norvegicus [Garbers 1979]
- 80000 Da (1 * 72000 + 1 * 80000, SDS-PAGE); Homo sapiens [Koglin 2004]
- 80000 Da (1 * 80000 + 1 * 72000, SDS-PAGE); Rattus norvegicus [Haase 2010]
- 82000 Da (1 * 82000 + 1 * 70000, SDS-PAGE); Rattus norvegicus [Waldman 1991]
- 82000 Da (beta1 subunit of sGC, Western blot analysis); Rattus norvegicus [Ro 2007]
- 83000 Da (1 * 83000 + 1 * 71000, SDS-PAGE); Homo sapiens [Chhajlani 1989]

pH optimum:
- 7-8; Rattus norvegicus [Tsai 1978]
- 7-8.5; Bos taurus [Fleischman 1979]
- 7.2 (assay at); Mus musculus, Bos taurus, Homo sapiens [Rosenzweig 2009, Peshenko 2008]
- 7.2-7.5 (presence of activators); Rattus norvegicus [Tsai 1978]
- 7.4; Mus musculus [Durham 1976]
- 7.4 (assay at); Bos taurus, Rattus norvegicus, Danio rerio, Homo sapiens, Oryctolagus cuniculus, Mus musculus [Mingone 2008, Derbyshire 2008, Raetscho 2009, Bolin 2009, Sharina 2008, Murthy 2008, Mayer 2008, Kollau 2009, Sun 2009, Toque 2008]
- 7.4-7.5 (assay at); Manduca sexta [Hu 2008]
- 7.4-7.6; Bos taurus [White 1974]
- 7.4-8; Rattus norvegicus [Hardman 1969]
- 7.5; Catenaria anguillulae [Scheib 2018]
- 7.5 (assay at); Rattus norvegicus, Mus musculus, Bos taurus, Homo sapiens [Knorr 2008, Hartmann 2008, Mathis 2008, Emmons 2009]
- 7.6 (assay at); Mus musculus, Ipomoea nil [Kumar 2009, Szmidt-Jaworska 2008]
- 7.6-8.3; Caulobacter vibrioides [Sun 1974]
- 7.8; Arbacia punctulata [Garbers 1976]
- 8; Escherichia coli [Macchia 1975]

Temperature optimum:
- 22 °C (assay at); Blastocladiella emersonii, Catenaria anguillulae [Scheib 2018]
- 22 °C (assay at room temperature); Manduca sexta [Hu 2008]
- 30 °C; Ipomoea nil [Szmidt-Jaworska 2008]
- 30 °C (assay at); Mus musculus, Bos taurus, Homo sapiens, Danio rerio [Rosenzweig 2009, Raetscho 2009, Peshenko 2008, Sun 2009]
- 37 °C (assay at); Bos taurus, Rattus norvegicus, Mus musculus, Homo sapiens, Oryctolagus cuniculus [Mingone 2008, Knorr 2008, Kumar 2009, El-Awady 2008, Bolin 2009, Sharina 2008, Hartmann 2008, Murthy 2008, Mayer 2008, Kollau 2009, Mathis 2008, Emmons 2009, Toque 2008]
- 37 °C (in vivo assay at); Rattus norvegicus [Coffey 2008]
- 50 °C; Bos taurus [Krishnan 1978]

Temperature range:
- L2 H-NOX is a mixture of 5- and 6-coordinate complexes under room temperature conditions, at low temperature, it is primarily 6-coordinate, and at high temperature, there is a shift toward the 5-coordinate geometry; Legionella pneumophila [Boon 2006]
- 10-27 °C; Bos taurus [Yazawa 2006]
- 10-37 °C (inclusion of 3-(5'-hydroxymethyl-3'-furyl)-1-benzylindazole moderately accelerates NO dissociation from sGC and beta2(1-217) at 37°C and dramatically accelerates NO dissociation from sGC at 10°C. Presence of guanosine-5'-[alpha,beta-methylene]triphosphate also dramatically accelerates NO dissociation from sGC at 10 °C); Rattus norvegicus [Winger 2007]
- 10-60 °C; Bos taurus [Krishnan 1978]
- 15-25 °C; Caenorhabditis elegans [Inada 2006]
- 20-35 °C (temperature profile, overview); Ipomoea nil [Szmidt-Jaworska 2008]

Stability:
- bovine serum albumin stabilizes; Bos taurus [Gerzer 1981]
- dialysis inactivates; Rattus norvegicus [Hardman 1969]
- glycerol stabilizes; Arbacia punctulata, Tetrahymena pyriformis, Bos taurus [Ramarao 1988, Nagao 1987, White 1974]
- sucrose stabilizes; Bos taurus [White 1974]

Storage:
- -20°C, 1 week; Tetrahymena pyriformis [Nagao 1987]
- -20°C, 2 months; Escherichia coli [Macchia 1975]
- -35°C, 25 mM triethanolamine, pH 7.5, 5 mM dithiothreitol, 50% glycerol, 1 month; Arbacia punctulata [Ramarao 1988]
- -60°C, N2 atmosphere, 25 mM triethanolamine, pH 7.8, 5 mM dithiothreitol, 1 M NaCl, 30% glycerol, several months; Rattus norvegicus [Ohlstein 1982]
- -70°C, 10 mM dithiothreitol, 25% sucrose, several months; Rattus norvegicus [Braughler 1979]
- -70°C, 2 mM dithiothreitol, 25 mM triethanolamine, pH 7.4, 1 mM MnCl2, 20% glycerol, more than 1 month; Arbacia punctulata [Garbers 1976]
- -70°C, 50 mM HEPES buffer, pH 7.6, 1 mM DTT, 100 mM NaCl, 5 mM EDTA, 50% glycerol; Leishmania donovani [Karmakar 2006]
- -70°C, 50% glycerol, nitrogen atmosphere, no loss of activity after one year; Bos taurus [Muelsch 1991]
- -80°C, 1 year, Vmax decreases by about 50%; Bos taurus [Gille 2004]
- 50% glycerol, 6 months; Arbacia punctulata [Radany 1983]
- 6 weeks; Rattus norvegicus [Garbers 1979]

Crystal structure:
- crystal structure of the ligand-bound adenylyl cyclase (resulting from the point mutations E497K/C566D) domain at 2.25 A reveals the mechanistic basis for the change from cGMP to cAMP production; Catenaria anguillulae [Scheib 2018]
- H-NOX domain of Tar4H, residues form hydrogen bonds to the heme group, tyrosine at position 140 is critical in discriminating between NO and O2; Caldanaerobacter subterraneus subsp. tengcongensis [Vermehren 2006]
- homology modeling of the catalytic domain in inactive or active conformations based on PDB entries 2WZ1, 3ET6, 1CJU and molecular dynamics simulations reveals presence of potential high-affinity binding site on the active structure. The site is located between the pseudo-symmetric and the catalytic site just over the loop beta2-beta3 and does not overlap with the forskolin binding site on adenylate cyclases; Homo sapiens [Agullo 2016]
- isolated dimeric and inactive catalytic domain, X-ray diffraction structure determination and analysis at 2.55 A resolution; Chlamydomonas reinhardtii [Winger 2008]
- sitting drop vapor diffusion method, using 0.05 M KH2PO4 and 20% (w/v) PEG 8000; Homo sapiens [Allerston 2013]
- sitting drop vapor diffusion method, using 0.1 M Bis-Tris pH 7.0, and 0.7 M ammonium sulfate; Rattus norvegicus [Ma 2010]
- sitting drop vapor diffusion method, using 1.4-1.6 M ammonium sulfate, 50 mM sodium cacodylate (pH 5.5-6.5) and 15 mM magnesium acetate tetrahydrate; Manduca sexta [Purohit 2013]
- sitting drop vapor diffusion method, using 20% (w/v) PEG3350, 50 mM HEPES (pH 7.0), and 1% (w/v) tryptone; Homo sapiens [Seeger 2014]
- to 1.77 A and 2.5 A resolution, N-terminal heme domain and C-terminal catalytic domain; Caldanaerobacter subterraneus subsp. tengcongensis [Poulos 2006]

Cloning:
- beta1 (residues 1-194) and beta2 (residues 1-217) homodimers expressed in Escherichia coli; Rattus norvegicus [Poulos 2006]
- by baculovirus expression system; Homo sapiens [Poulos 2006]
- catalytic domains (alphacat and betacat) of alpha1beta1 soluble guanylate cyclase are expressed in Escherichia coli; Rattus norvegicus [Winger 2005]
- cloning of isozyme GC-A, DNA and amino acid sequence determination, analysis, and quantitative expression analysis, expression of FLAG-tagged or HA-tagged wild-type GC-A and of mutant GC-ADELTALys314-Gln330 and in HEK-293 cells; Mus musculus [Hartmann 2008]
- construction of a fluorescent alpha1/beta1-sGC heterodimer by fusion of the N-terminal YFP fragment and the C-terminal fragment to the N terminus and the C terminus of the alpha1- and beta1-subunit, respectively. Generated fusion proteins, wild-type and deletion mutants transiently expressed in a cGMP reporter cell line based on a Chinese hamster ovary cell line stably transfected with the cyclic nucleotide gated olfactory CNG2A-channel and cytosolic aequorin; Rattus norvegicus [Rothkegel 2007]
- construction of multiple N- and C-terminal deletion variants and cotransfecting them with full-length alpha1 subunit into COS cells; Homo sapiens [Zhou 2004]
- COS-7 cells transfected with the wild-type ONE-GC cDNA or its deletion mutants, ONE-GC mutants into pET30aLIC vector, expressed in Escherichia coli BL21-Codon-Plus-RIL; Rattus norvegicus [Duda 2008]
- enzyme expression in heart tissue and heterogeneous expression patterns of NO-related regulatory enzyme systems, overview; Homo sapiens, Mustela putorius furo [Brahmajothi 2008]
- expressed in Escherichia coli; Clostridium botulinum [Poulos 2006]
- expressed in Escherichia coli BL21 (DE3) as a fusion protein with an N-terminal polyhistidine tag after subcloning into bacterial expression vector pET16b; Leishmania donovani [Karmakar 2006]
- expressed in Escherichia coli BL21(DE3) cells; Arabidopsis thaliana, Homo sapiens, Manduca sexta [Kwezi 2011, Seeger 2014, Purohit 2013]
- expressed in Escherichia coli BL21(DE3) CodonPlus cells; Mus musculus [Peshenko 2011]
- expressed in Escherichia coli BL21(DE3)-R3 cells; Homo sapiens [Allerston 2013]
- expressed in HEK-293T cells; Homo sapiens [Arshad 2013]
- expressed in Sf21 insect cells; Rattus norvegicus [Baskaran 2011a]
- expressed in Sf9 insect cells; Homo sapiens, Rattus norvegicus [Suryanarayana 2009, Haase 2010]
- expression analysis of enzyme subunits during the estrous cycle overview; Rattus norvegicus [Cabilla 2009]
- expression analysis of sGC subunits in pulmonary artery tissue from healthy and hypertensive lungs; Mus musculus, Homo sapiens, Rattus norvegicus [Schermuly 2008]
- expression in CHO cells in a reporter-coupled system, overview; Rattus norvegicus [Knorr 2008]
- expression in COS-7 cells; Manduca sexta [Nighorn 1999]
- expression in Escherichia coli; Naegleria gruberi, Turneriella parva [Tanwar 2018]
- expression in HEK-293 cell; Homo sapiens [Peshenko 2015]
- expression in in HEK-293T cells; Mus musculus [Huang 2006]

References:
[Ramarao 1988] Ramarao, C.S.; Garbers, D.L. Purification and properties of the phosphorylated form of guanylate cyclase (1988), J. Biol. Chem., 263, 1524-1529.
[Nagao 1987] Nagao,S.; Nozawa, Y. Properties of digitonin-solubilized calmodulin-dependent guanylate cyclase from the plasma membranes of Tetrahymena pyriformis NT-1 cells (1987), Arch. Biochem. Biophys., 252, 179-187.
[Radany 1983] Radany, E.W.; Gerzer, R.; Garbers, D.L. Purification and characterization of particulate guanylate cyclase from sea urchin spermatozoa (1983), J. Biol. Chem., 258, 8346-8351.
[Ohlstein 1982] Ohlstein, E.H.; Wood, K.S.; Ignarro, L.J. Purification and properties of heme-deficient hepatic soluble guanylate cyclase: effects of heme and other factors on enzyme activation by NO, NO-heme, and protoporphyrin IX (1982), Arch. Biochem. Biophys., 218, 187-198.
[Gerzer 1981] Gerzer, R.; Hofmann, F.; Schultz, G. Purification of a soluble, sodium-nitroprusside-stimulated guanylate cyclase from bovine lung (1981), Eur. J. Biochem., 116, 479-486.
[Fleischman 1979] Fleischman, D.; Denisevich, M. Guanylate cyclase of isolated bovine retinal rod axonemes (1979), Biochemistry, 18, 5060-5066.
[Braughler 1979] Braughler, J.M.; Mittal, C.K.; Murad, F. Purification of soluble guanylate cyclase from rat liver (1979), Proc. Natl. Acad. Sci. USA, 76, 219-222.
[Garbers 1979] Garbers, D.L. Purification of soluble guanylate cyclase from rat lung (1979), J. Biol. Chem., 254, 240-243.
[Tsai 1978] Tsai, S.C.; Manganiello, V.C.; Vaughan, M. Purification of guanylate cyclase from rat liver supernatant (1978), J. Biol. Chem., 253, 8452-8457.
[Krishnan 1978] Krishnan, N.; Fletcher, R.T.; Chader, G.J.; Krishna, G. Characterization of guanylate cyclase of rod outer segments of the bovine retina (1978), Biochim. Biophys. Acta, 523, 506-515.
[Asano 1977] Asano, T.; Hidaka, H. Purification of guanylate cyclase from human platelets and effect of arachidonic acid peroxide (1977), Biochem. Biophys. Res. Commun., 78, 910-918.
[Garbers 1976] Garbers, D.L. Sea urchin sperm guanylate cyclase. Purification and loss of cooperativity (1976), J. Biol. Chem., 251, 4071-4077.
[Durham 1976] Durham, J.P. Guanylate cyclase: assay and properties of the particulate and supernatant enzymes in mouse parotid (1976), Eur. J. Biochem., 61, 535-544.
[Neer 1975] Neer, E.J.; Sukiennnik, E.A. Guanylate cyclase from the rat renal medulla. Physical properties and comparison with adenylate cyclase (1975), J. Biol. Chem., 250, 7905-7909.
[Macchia 1975] Macchia, V.; Varrone, S.; Weissbach, H.; Miller, D.L.; Pastan, I. Guanylate cyclase in Escherichia coli. Purification and properties (1975), J. Biol. Chem., 250, 6214-6217.
[White 1974] White, A.A.; Zenser, T.V. Preparation and characterization of guanylate cyclase from bovine lung (1974), Methods Enzymol., 38C, 192-195.
[Chrisman 1975] Chrisman, T.D.; Garbers, D.L.; Parks, M.A.; Hardman, J.G. Characterization of particulate and soluble guanylate cyclases from rat lung (1975), J. Biol. Chem., 250, 374-381.
[Sun 1974] Sun, I.C.; Shapiro, L.; Rosen, O.M. Purification and characterization of guanylate cyclase from Caulobacter crescentus (1974), Biochem. Biophys. Res. Commun., 61, 193-203.
[Hardman 1969] Hardman, J.C.; Sutherland, E.W. Guanyl cyclase, an enzyme catalyzing the formation of guanosine 3 ,5 -monophosphate from guanosine trihosphate (1969), J. Biol. Chem., 244, 6363-6370.
[Russwurm 1998] Russwurm, M.; Behrends, S.; Harteneck, C.; Koesling, D. Functional properties of a naturally occurring isoform of soluble guanylyl cyclase (1998), Biochem. J., 335, 125-130.
[Nighorn 1999] Nighorn, A.; Byrnes, K.A.; Morton, D.B. Identification and characterization of a novel beta subunit of soluble guanylyl cyclase that is active in the absence of a second subunit and is relatively insensitive to nitric oxide (1999), J. Biol. Chem., 274, 2525-2531.
[Hayashi 1991] Hayashi, F.; Yamazaki, A. Polymorphism in purified guanylate cyclase from vertebrate rod photoreceptors (1991), Proc. Natl. Acad. Sci. USA, 88, 4746-4750.
[Koch 1991] Koch, K.W. Purification and identification of photoreceptor guanylate cyclase (1991), J. Biol. Chem., 266, 8634-8637.
[Chhajlani 1989] Chhajlani, V.; Axelsson, K.; Ahlner, J.; Wikberg, J.E.S. Purification of soluble guanylate cyclase enzyme from human platelets (1989), Biochem. Int., 19, 1039-1044.
[Tomita 1997] Tomita, T.; Tsuyama, S.; Imai, Y.; Kitagawa, T. Purification of bovine soluble guanylate cyclase and ADP-ribosylation on its small subunit by bacterial toxins (1997), J. Biochem., 122, 531-536.
[Horio 1991] Horio, Y.; Murad, F. Purification of guanylyl cyclase from rod outer segments (1991), Biochim. Biophys. Acta, 1133, 81-88.
[Waldman 1991] Waldman, S.A.; Leitman, D.C.; Murad, F. Immunoaffinity purification of soluble guanylyl cyclase (1991), Methods Enzymol., 195, 391-396.
[Muelsch 1991] Muelsch, A.; Gerzer, R. Purification of heme-containing soluble guanylyl cyclase (1991), Methods Enzymol., 195, 377-383.
[Koglin 2004] Koglin, M.; Behrends, S. Native human nitric oxide sensitive guanylyl cyclase: purification and characterization (2004), Biochem. Pharmacol., 67, 1579-1585.
[Lee 2000] Lee, Y.C.; Martin, E.; Murad, F. Human recombinant soluble guanylyl cyclase: expression, purification, and regulation (2000), Proc. Natl. Acad. Sci. USA, 97, 10763-10768.
[Winger 2005] Winger, J.A.; Marletta, M.A. Expression and characterization of the catalytic domains of soluble guanylate cyclase: interaction with the heme domain (2005), Biochemistry, 44, 4083-4090.
[Gille 2004] Gille, A.; Lushington, G.H.; Mou, T.C.; Doughty, M.B.; Johnson, R.A.; Seifert, R. Differential inhibition of adenylyl cyclase isoforms and soluble guanylyl cyclase by purine and pyrimidine nucleotides (2004), J. Biol. Chem., 279, 19955-19969.
[Zhou 2004] Zhou, Z.; Gross, S.; Roussos, C.; Meurer, S.; Muller-Esterl, W.; Papapetropoulos, A. Structural and functional characterization of the dimerization region of soluble guanylyl cyclase (2004), J. Biol. Chem., 279, 24935-24943.
[Russwurm 2005] Russwurm, M.; Koesling, D. Purification and characterization of NO-sensitive guanylyl cyclase (2005), Methods Enzymol., 396, 492-501.
[Duda 2008] Duda, T.; Sharma, R.K. ONE-GC membrane guanylate cyclase, a trimodal odorant signal transducer (2008), Biochem. Biophys. Res. Commun., 367, 440-445.
[Huang 2007] Huang, S.H.; Rio, D.C.; Marletta, M.A. Ligand binding and inhibition of an oxygen-sensitive soluble guanylate cyclase, Gyc-88E, from Drosophila (2007), Biochemistry, 46, 15115-15122.
[Ro 2007] Ro, J.Y.; Lee, J.; Capra, N.F.; Zhang, Y. Role of soluble guanylate cyclase in the trigeminal subnucleus caudalis in capsaicin-induced muscle hypersensitivity (2007), Brain Res., 1184, 141-148.
[Poulos 2006] Poulos, T.L. Soluble guanylate cyclase (2006), Curr. Opin. Struct. Biol., 16, 736-743.
[Huang 2006] Huang, Y.H.; Wei, C.C.; Su, Y.H.; Wu, B.T.; Ciou, Y.Y.; Tu, C.F.; Cooper, T.G.; Yeung, C.H.; Chu, S.T.; Tsai, M.T.; Yang, R.B. Localization and characterization of an orphan receptor, guanylyl cyclase-G, in mouse testis and sperm (2006), Endocrinology, 147, 4792-4800.
[Inada 2006] Inada, H.; Ito, H.; Satterlee, J.; Sengupta, P.; Matsumoto, K.; Mori, I. Identification of guanylyl cyclases that function in thermosensory neurons of Caenorhabditis elegans (2006), Genetics, 172, 2239-2252.
[Karmakar 2006] Karmakar, S.; Ukil, A.; Mukherjee, S.; Das, P.K. Regulation of guanylyl cyclase by intracellular Ca2+ in relation to the infectivity of the protozoan parasite, Leishmania donovani (2006), Int. J. Biochem. Cell Biol., 38, 1277-1289.
[Yazawa 2006] Yazawa, S.; Tsuchiya, H.; Hori, H.; Makino, R. Functional characterization of two nucleotide-binding sites in soluble guanylate cyclase (2006), J. Biol. Chem., 281, 21763-21770.
[Boon 2006] Boon, E.M.; Davis, J.H.; Tran, R.; Karow, D.S.; Huang, S.H.; Pan, D.; Miazgowicz, M.M.; Mathies, R.A.; Marletta, M.A. Nitric oxide binding to prokaryotic homologs of the soluble guanylate cyclase beta1 H-NOX domain (2006), J. Biol. Chem., 281, 21892-21902.
[Winger 2007] Winger, J.A.; Derbyshire, E.R.; Marletta, M.A. Dissociation of nitric oxide from soluble guanylate cyclase and heme-nitric oxide/oxygen binding domain constructs (2007), J. Biol. Chem., 282, 897-907.
[Ding 2007] Ding, J.D.; Weinberg, R.J. Distribution of soluble guanylyl cyclase in rat retina (2007), J. Comp. Neurol., 502, 734-745.
[Vermehren 2006] Vermehren, A.; Langlais, K.K.; Morton, D.B. Oxygen-sensitive guanylyl cyclases in insects and their potential roles in oxygen detection and in feeding behaviors (2006), J. Insect Physiol., 52, 340-348.
[Rothkegel 2007] Rothkegel, C.; Schmidt, P.M.; Atkins, D.J.; Hoffmann, L.S.; Schmidt, H.H.; Schroeder, H.; Stasch, J.P. Dimerization region of soluble guanylate cyclase characterized by bimolecular fluorescence complementation in vivo (2007), Mol. Pharmacol., 72, 1181-1190.
[Mingone 2008] Mingone, C.J.; Ahmad, M.; Gupte, S.A.; Chow, J.L.; Wolin, M.S. Heme oxygenase-1 induction depletes heme and attenuates pulmonary artery relaxation and guanylate cyclase activation by nitric oxide (2008), Am. J. Physiol. Heart Circ. Physiol., 294, H1244-H1250.
[Cabilla 2009] Cabilla, J.P.; Ronchetti, S.A.; Nudler, S.I.; Miler, E.A.; Quinteros, F.A.; Duvilanski, B.H. Nitric oxide sensitive-guanylyl cyclase subunits expression changes during estrous cycle in anterior pituitary glands (2009), Am. J. Physiol. Endocrinol. Metab., 296, 731-737.
[Knorr 2008] Knorr, A.; Hirth-Dietrich, C.; Alonso-Alija, C.; Haerter, M.; Hahn, M.; Keim, Y.; Wunder, F.; Stasch, J.P. Nitric oxide-independent activation of soluble guanylate cyclase by BAY 60-2770 in experimental liver fibrosis (2008), Arzneimittelforschung, 58, 71-80.
[Rosenzweig 2009] Rosenzweig, D.H.; Nair, K.S.; Levay, K.; Peshenko, I.V.; Crabb, J.W.; Dizhoor, A.M.; Slepak, V.Z. Interaction of retinal guanylate cyclase with the alpha subunit of transducin: potential role in transducin localization (2009), Biochem. J., 417, 803-812.
[Derbyshire 2008] Derbyshire, E.R.; Gunn, A.; Ibrahim, M.; Spiro, T.G.; Britt, R.D.; Marletta, M.A. Characterization of two different five-coordinate soluble guanylate cyclase ferrous-nitrosyl complexes (2008), Biochemistry, 47, 3892-3899.
[Coffey 2008] Coffey, M.J.; Phare, S.M.; Luo, M.; Peters-Golden, M. Guanylyl cyclase and protein kinase G mediate nitric oxide suppression of 5-lipoxygenase metabolism in rat alveolar macrophages (2008), Biochim. Biophys. Acta, 1781, 299-305.
[Raetscho 2009] Raetscho, N.; Scholten, A.; Koch, K.W. Expression profiles of three novel sensory guanylate cyclases and guanylate cyclase-activating proteins in the zebrafish retina (2009), Biochim. Biophys. Acta, 1793, 1110-1114.
[Kumar 2009] Kumar, P.; Bolden, G.; Arise, K.K.; Krazit, S.T.; Pandey, K.N. Regulation of natriuretic peptide receptor-A gene expression and stimulation of its guanylate cyclase activity by transcription factor Ets-1 (2009), Biosci. Rep., 29, 57-70.
[Winger 2008] Winger, J.A.; Derbyshire, E.R.; Lamers, M.H.; Marletta, M.A.; Kuriyan, J. The crystal structure of the catalytic domain of a eukaryotic guanylate cyclase (2008), BMC Struct. Biol., 8, 42.
[El-Awady 2008] El-Awady, M.S.; Smirnov, S.V.; Watson, M.L. Desensitization of the soluble guanylyl cyclase/cGMP pathway by lipopolysaccharide in rat isolated pulmonary artery but not aorta (2008), Br. J. Pharmacol., 155, 1164-1173.
[Brahmajothi 2008] Brahmajothi, M.V.; Campbell, D.L. Heterogeneous expression of NO-activated soluble guanylyl cyclase in mammalian heart: implications for NO- and redox-mediated indirect versus direct regulation of cardiac ion channel function (2008), Channels, 1, 353-365.
[Schermuly 2008] Schermuly, R.T.; Stasch, J.P.; Pullamsetti, S.S.; Middendorff, R.; Mueller, D.; Schlueter, K.D.; Dingendorf, A.; Hackemack, S.; Kolosionek, E.; Kaulen, C.; Dumitrascu, R.; Weissmann, N.; Mittendorf, J.; Klepetko, W.; Seeger, W.; Ghofrani, H.A.; Grimminger, F. Expression and function of soluble guanylate cyclase in pulmonary arterial hypertension (2008), Eur. Respir. J., 32, 881-891.
[Bolin 2009] Bolin, C.; Cardozo-Pelaez, F. Characterization of oxidized guanosine 5-triphosphate as a viable inhibitor of soluble guanylyl cyclase (2009), Free Radic. Biol. Med., 46, 828-835.
[Zheng 2008] Zheng, J.; Nakatsuji, T.; Roer, R.D.; Watson, R.D. Studies of a receptor guanylyl cyclase cloned from Y-organs of the blue crab (Callinectes sapidus), and its possible functional link to ecdysteroidogenesis (2008), Gen. Comp. Endocrinol., 155, 780-788.
[Sharina 2008] Sharina, I.G.; Jelen, F.; Bogatenkova, E.P.; Thomas, A.; Martin, E.; Murad, F. Alpha1 soluble guanylyl cyclase (sGC) splice forms as potential regulators of human sGC activity (2008), J. Biol. Chem., 283, 15104-15113.
[Hu 2008] Hu, X.; Murata, L.B.; Weichsel, A.; Brailey, J.L.; Roberts, S.A.; Nighorn, A.; Montfort, W.R. Allostery in recombinant soluble guanylyl cyclase from Manduca sexta (2008), J. Biol. Chem., 283, 20968-20977.
[Peshenko 2008] Peshenko, I.V.; Olshevskaya, E.V.; Dizhoor, A.M. Binding of guanylyl cyclase activating protein 1 (GCAP1) to retinal guanylyl cyclase (RetGC1). The role of individual EF-hands (2008), J. Biol. Chem., 283, 21747-21757.
[Hartmann 2008] Hartmann, M.; Skryabin, B.V.; Mueller, T.; Gazinski, A.; Schroeter, J.; Gassner, B.; Nikolaev, V.O.; Buenemann, M.; Kuhn, M. Alternative splicing of the guanylyl cyclase-A receptor modulates atrial natriuretic peptide signaling (2008), J. Biol. Chem., 283, 28313-28320.
[Murthy 2008] Murthy, K.S. Inhibitory phosphorylation of soluble guanylyl cyclase by muscarinic m2 receptors via Gbetagamma-dependent activation of c-Src kinase (2008), J. Pharmacol. Exp. Ther., 325, 183-189.
[Fernandes 2008] Fernandes, D.; de Sordi, R.; Pacheco, L.K.; Nardi, G.M.; Heckert, B.T.; Villela, C.G.; Lobo, A.R.; Barja-Fidalgo, C.; Assreuy, J. Late but not early inhibition of soluble guanylate cyclase decreases mortality in a rat sepsis model (2008), J. Pharmacol. Exp. Ther., 328, 991-999.
[Szmidt-Jaworska 2008] Szmidt-Jaworska, A.; Jaworski, K.; Kopcewicz, J. Effect of light on soluble guanylyl cyclase activity in Pharbitis nil seedlings (2008), J. Photochem. Photobiol. B Biol., 93, 9-15.
[Nakachi 2008] Nakachi, M.; Matsumoto, M.; Terry, P.M.; Cerny, R.L.; Moriyama, H. Identification of guanylate cyclases and related signaling proteins in sperm tail from sea stars by mass spectrometry (2008), Mar. Biotechnol., 10, 564-571.
[Duda 2009] Duda, T.; Bharill, S.; Wojtas, I.; Yadav, P.; Gryczynski, I.; Gryczynski, Z.; Sharma, R.K. Atrial natriuretic factor receptor guanylate cyclase signaling: new ATP-regulated transduction motif (2009), Mol. Cell. Biochem., 324, 39-53.
[Mayer 2008] Mayer, B.; Kleschyov, A.L.; Stessel, H.; Russwurm, M.; Munzel, T.; Koesling, D.; Schmidt, K. Inactivation of soluble guanylate cyclase by stoichiometric S-nitrosation (2008), Mol. Pharmacol., 75, 886-891.
[Dhaese 2008b] Dhaese, I.; Vanneste, G.; Sips, P.; Buys, E.S.; Brouckaert, P.; Lefebvre, R.A. Small intestinal motility in soluble guanylate cyclase alpha1 knockout mice: (Jejunal phenotyping of sGCalpha1 knockout mice) (2008), Naunyn Schmiedebergs Arch. Pharmacol., 379, 473-487.
[Kollau 2009] Kollau, A.; Beretta, M.; Russwurm, M.; Koesling, D.; Keung, W.M.; Schmidt, K.; Mayer, B. Mitochondrial nitrite reduction coupled to soluble guanylate cyclase activation: lack of evidence for a role in the bioactivation of nitroglycerin (2009), Nitric Oxide, 20, 53-60.
[Sun 2009] Sun, L.; Wang, H.; Hu, J.; Han, J.; Matsunami, H.; Luo, M. Guanylyl cyclase-D in the olfactory CO2 neurons is activated by bicarbonate (2009), Proc. Natl. Acad. Sci. USA, 106, 2041-2046.
[Mathis 2008] Mathis, K.J.; Emmons, T.L.; Curran, D.F.; Day, J.E.; Tomasselli, A.G. High yield purification of soluble guanylate cyclase from bovine lung (2008), Protein Expr. Purif., 60, 58-63.
[Emmons 2009] Emmons, T.L.; Mathis, K.J.; Shuck, M.E.; Reitz, B.A.; Curran, D.F.; Walker, M.C.; Leone, J.W.; Day, J.E.; Bienkowski, M.J.; Fischer, H.D.; Tomasselli, A.G. Purification and characterization of recombinant human soluble guanylate cyclase produced from baculovirus-infected insect cells (2009), Protein Expr. Purif., 65, 133-139.
[Toque 2008] Toque, H.A.; Antunes, E.; Teixeira, C.E.; De Nucci, G. Increased cyclic guanosine monophosphate synthesis and calcium entry blockade account for the relaxant activity of the nitric oxide-independent soluble guanylyl cyclase stimulator BAY 41-2272 in the rabbit penile urethra (2008), Urology, 72, 711-715.
[Ma 2010] Ma, X.; Beuve, A.; van den Akker, F. Crystal structure of the signaling helix coiled-coil domain of the beta1 subunit of the soluble guanylyl cyclase (2010), BMC Struct. Biol., 10, 2-2.
[Suryanarayana 2009] Suryanarayana, S.; Goettle, M.; Huebner, M.; Gille, A.; Mou, T.C.; Sprang, S.R.; Richter, M.; Seifert, R. Differential inhibition of various adenylyl cyclase isoforms and soluble guanylyl cyclase by 2,3-O-(2,4,6-trinitrophenyl)-substituted nucleoside 5-triphosphates (2009), J. Pharmacol. Exp. Ther., 330, 687-695.
[Ribeiro 2010] Ribeiro, M.; Schofield, M.; Kemenes, I.; Benjamin, P.R.; OShea, M.; Korneev, S.A. Atypical guanylyl cyclase from the pond snail Lymnaea stagnalis: cloning, sequence analysis and characterization of expression (2010), Neuroscience, 165, 794-800.
[Haase 2010] Haase, N.; Haase, T.; Kraehling, J.R.; Behrends, S. Direct fusion of subunits of heterodimeric nitric oxide sensitive guanylyl cyclase leads to functional enzymes with preserved biochemical properties: evidence for isoform specific activation by ciguates (2010), Biochem. Pharmacol., 80, 1676-1683.
[Baskaran 2011a] Baskaran, P.; Heckler, E.J.; van den Akker, F.; Beuve, A. Aspartate 102 in the heme domain of soluble guanylyl cyclase has a key role in NO activation (2011), Biochemistry, 50, 4291-4297.
[Peshenko 2011] Peshenko, I.V.; Olshevskaya, E.V.; Savchenko, A.B.; Karan, S.; Palczewski, K.; Baehr, W.; Dizhoor, A.M. Enzymatic properties and regulation of the native isozymes of retinal membrane guanylyl cyclase (RetGC) from mouse photoreceptors (2011), Biochemistry, 50, 5590-5600.
[Kwezi 2011] Kwezi, L.; Ruzvidzo, O.; Wheeler, J.I.; Govender, K.; Iacuone, S.; Thompson, P.E.; Gehring, C.; Irving, H.R. The phytosulfokine (PSK) receptor is capable of guanylate cyclase activity and enabling cyclic GMP-dependent signaling in plants (2011), J. Biol. Chem., 286, 22580-22588.
[Seeger 2014] Seeger, F.; Quintyn, R.; Tanimoto, A.; Williams, G.J.; Tainer, J.A.; Wysocki, V.H.; Garcin, E.D. Interfacial residues promote an optimal alignment of the catalytic center in human soluble guanylate cyclase: heterodimerization is required but not sufficient for activity (2014), Biochemistry, 53, 2153-2165.
[Arshad 2013] Arshad, N.; Ballal, S.; Visweswariah, S.S. Site-specific N-linked glycosylation of receptor guanylyl cyclase C regulates ligand binding, ligand-mediated activation and interaction with vesicular integral membrane protein 36, VIP36 (2013), J. Biol. Chem., 288, 3907-3917.
[Allerston 2013] Allerston, C.K.; von Delft, F.; Gileadi, O. Crystal structures of the catalytic domain of human soluble guanylate cyclase (2013), PLoS ONE, 8, e57644.
[Purohit 2013] Purohit, R.; Weichsel, A.; Montfort, W.R. Crystal structure of the alpha subunit PAS domain from soluble guanylyl cyclase (2013), Protein Sci., 22, 1439-1444.
[Tanwar 2018] Tanwar, M.; Sharma, K.; Moar, P.; Kateriya, S. Biochemical characterization of the engineered soluble photoactivated guanylate cyclases from microbes expands optogenetic tools (2018), Appl. Biochem. Biotechnol., 185, 1014-1028 .
[Peshenko 2015] Peshenko, I.V.; Olshevskaya, E.V.; Dizhoor, A.M. Evaluating the role of retinal membrane guanylyl cyclase 1 (RetGC1) domains in binding guanylyl cyclase-activating proteins (GCAPs) (2015), J. Biol. Chem., 290, 6913-6924 .
[Scheib 2018] Scheib, U.; Broser, M.; Constantin, O.M.; Yang, S.; Gao, S.; Mukherjee, S.; Stehfest, K.; Nagel, G.; Gee, C.E.; Hegemann, P5 Rhodopsin-cyclases for photocontrol of cGMP/cAMP and 2.3 A structure of the adenylyl cyclase domain (2018), Nat. Commun., 9, 2046 .
[Agullo 2016] Agullo, L.; Buch, I.; Gutierrez-de-Teran, H.; Garcia-Dorado, D.; Villa-Freixa, J. Computational exploration of the binding mode of heme-dependent stimulators into the active catalytic domain of soluble guanylate cyclase (2016), Proteins, 84, 1534-1548 .
[Stuehr 2021] Stuehr, D.J.; Misra, S.; Dai, Y.; Ghosh, A. Maturation, inactivation, and recovery mechanisms of soluble guanylyl cyclase (2021), J. Biol. Chem., 296, 100336.